Reaction: a 1,2-diacyl-3-O-[beta-D-galactosyl-(1->6)-beta-D-galactosyl]-sn-glycerol (MNXM729296) + 1,2-Diacyl-sn-glycerol (MNXM738570) = 2 1,2-Diacyl-3-beta-D-galactosyl-sn-glycerol (MNXM741360)
Mass and charge balanced.
Compounds:
- a 1,2-diacyl-3-O-[beta-D-galactosyl-(1->6)-beta-D-galactosyl]-sn-glycerol (MNXM729296; chebi:87082), C17H26O15*2, charge 0, SMILES [*]C(=O)OC[C@H](CO[C@@H]1O[C@H](CO[C@@H]2O[C@H](CO)[C@H](O)[C@H](O)[C@H]2O)[C@H](O)[C@H](O)[C@H]1O)OC([*])=O
- 1,2-Diacyl-sn-glycerol (MNXM738570; keggC:C00641), C5H6O5*2, charge 0, SMILES [*]C(=O)OCC(CO)OC([*])=O
- 1,2-Diacyl-3-beta-D-galactosyl-sn-glycerol (MNXM741360; keggC:C03692), C11H16O10*2, charge 0, SMILES [*]C(=O)OC[C@H](CO[C@@H]1O[C@H](CO)[C@H](O)[C@H](O)[C@H]1O)OC([*])=O

The same reaction in each source database:
- KEGG: 2 1,2-Diacyl-3-beta-D-galactosyl-sn-glycerol <=> 1,2-Diacyl-3-O-[beta-D-galactosyl-(1->6)-beta-D-galactosyl]-sn-glycerol + 1,2-Diacyl-sn-glycerol

Names: 3-beta-D-galactosyl-1,2-diacylglycerol:mono-beta-D-galactosyldiacyl glycerol beta-D-galactosyltransferase; galactolipid galactosyltransferase
EC numbers: 2.4.1.184 (galactolipid galactosyltransferase)
Source identifiers: KEGG R04472
MetaNetX MNXR148753
